Organism: Bacillus anthracis (strain A0248)

Sub-pathway: CTP from UDP
Step 2 of 2: CTP synthase, gene pyrG (BAA_5608), UniProt C3P2A0, EC 6.3.4.2
  UTP + L-glutamine + ATP + H2O = CTP + L-glutamate + ADP + phosphate + 2 H(+) [RHEA:26426]
  L-glutamine + H2O = L-glutamate + NH4(+) [RHEA:15889]
  UTP + NH4(+) + ATP = CTP + ADP + phosphate + 2 H(+) [RHEA:16597]
  Regulation: Allosterically activated by GTP, when glutamine is the substrate; GTP has no effect on the reaction when ammonia is the substrate. The allosteric effector GTP functions by stabilizing the protein conformation that binds the tetrahedral intermediate(s) formed during glutamine hydrolysis. Inhibited by the product CTP, via allosteric rather than competitive inhibition.
  Function: Catalyzes the ATP-dependent amination of UTP to CTP with either L-glutamine or ammonia as the source of nitrogen. Regulates intracellular CTP levels through interactions with the four ribonucleotide triphosphates.
  Evidence for the pathway: by sequence model

Pathway: CTP biosynthesis via de novo pathway (pyrimidine metabolism) in Bacillus anthracis (strain A0248).
